Soybean isoflavonoid biosynthetic pathway
The NAC family transcription factor GmNAC42–1 regulates biosynthesis of the anticancer and neuroprotective glyceollins in soybean. Md Asraful Jahan, et al. BMC Genomics. 2019;20:149. PMC6381636, F1

Soybean isoflavonoid biosynthetic pathway. Inducible phytoalexins (highlighted in blue) and constitutively biosynthesized isoflavone conjugates (highlighted in black) are derived from the isoflavone intermediates daidzein or genistein. CHS chalcone synthase, CHR chalcone reductase, CHI chalcone isomerase, IFS isoflavone synthase, G2’DT genistein 2′-dimethylallyl transferase, I2’H isoflavone 2′-hydroxylase, G4DT glycinol 4-dimethylallyl transferase, G2DT glycinol 2-dimethylallyl transferase, GLS glyceollin synthase
